Reaction: Asp-Gly (CHEBI:73450) + water (CHEBI:15377) => L-aspartic acid (CHEBI:17053) + glycine (CHEBI:15428)

Catalytic residues:
- Cys285 (Ala285 in PDB 2fqq chain A, CATH 3.40.50.1460), main-N: electrostatic stabiliser
- Cys285 (Ala285 in PDB 2fqq chain A, CATH 3.40.50.1460): nucleofuge, nucleophile, proton acceptor, proton donor
- Arg286 (Arg286 in PDB 2fqq chain A, CATH 3.40.50.1460): electrostatic stabiliser
- Gly238 (Gly238 in PDB 2fqq chain A, CATH 3.40.50.1460), main-N: electrostatic stabiliser
- His237 (His237 in PDB 2fqq chain A, CATH 3.40.50.1460): proton acceptor, proton donor
- Glu390 (Glu390 in PDB 2fqq chain B, CATH 3.30.70.1470): electrostatic stabiliser

Mechanism proposal 1 (rating 3 of 3): During the acylaton step, the carbonyl oxygen of the non-covalently bonded P1 (usually Asp) residue is anchored through hydrogen bonds to the backbone nitrogen atoms of Gly238 and Cys285 which from the oxyanion hole. This increases the polarisation of the C-O bond and therefore facilitates nucleophilic attack of the S atom of Cys285 on the highly electrophilic carbonyl carbon. The result is a covalent enzyme-substrate adduct - high energy tetrahedral intermediate. The imidazole moiety of His237 acts as a general acid by protonating the alpha-amino group of the leaving peptide product, thus avoiding re-formation of the peptide bond. Deacylation of the acyl-enzyme complex occurs in a similar way. The deprotonatad His237 side chain abstracts a proton from a water molecule, activating it as a nucleophile to attack the carbonyl carbon of the thioester bond, forming a second tetrahedral intermediate. Rupture of the S-C bond regenerates the enzyme in a non-covalent complex with the N-terminal peptide product.
Step 1. His237 deprotonates Cys55 which activates it to attack the carbonyl group of the peptide bond by nucleophilic addition which produces the oxyanion intermediate.
Step 2. The oxyanion initiates an elimantion resulting in the cleavage of the peptide bond, the N-terminal product then accepts a proton from His237.
Step 3. His237 deprotonates water activating it to attack the carbon of the carbonyl carbon of the thioester bond by nucleophilic addition.
Step 4. The oxyanion initiates an elimination which results in the cleavage of the thioester bond and thus releasing the C-terminal product. Cys285 will then accept a proton from His237 returning the enzyme to its native state.
Chemical components: bimolecular nucleophilic addition, overall product formed, native state of enzyme regenerated, unimolecular elimination by the conjugate base, intermediate collapse, heterolysis, overall reactant used, intermediate formation, proton transfer
References: (PMID:8035875); (PMID:16682620); (PMID:8044845)

The enzyme is caspase-1 (EC 3.4.22.36), M-CSA entry 718. Reference protein: CASP1 (P29466) of Homo sapiens (Human).
Caspases are thiol endopeptidases that cleave specific proteins after Asp residues and drive apoptosis or inflammation. Caspase-1 is part of the family of inflammatory-caspases, which also includes caspase-4 and caspase-5 in humans and caspase-11, -12, -13 and -14 in mice. Activation of caspase-1 requires oligomerisation of inactive monomeric proenzyme forms. Caspase-1 has a recognition site of Tyr-Val-Ala-Asp-|-. Caspase-1 is also known as interleukin converting enzyme (ICE) and cleaves precursors of the inflammatory interleukin1β and interleukin18 which converts them into mature, active peptides which can initiate a proinflammatory pathway. These often contribute to the pathophysioiogy of many inflammatory and autoimmune diseases, including septic shock, rheumatoid arthritis, and insulin-dependent diabetes mellitus.
